MNXR176336: UDP-galactose-dependent digalactosyldiacylglycerol synthase

Reaction: UDP + H(+) + 1-18:1-2-18:2-digalactosyldiacylglycerol = UDP-alpha-D-galactose + 1-18:1-2-18:2-monogalactosyldiacylglycerol
Mass and charge balanced.
Compounds:
- UDP (MNXM1102128; chebi:58223), C9H11N2O12P2, charge -3, SMILES O=C1C=CN([C@@H]2O[C@H](COP(=O)([O-])OP(=O)([O-])[O-])[C@@H](O)[C@H]2O)C(=O)N1
- H(+) (MNXM1; mnx:PROTON), H, charge 1, SMILES [H+]
- 1-18:1-2-18:2-digalactosyldiacylglycerol (MNXM32550; metacycM:CPD-8310), C51H90O15, charge 0, SMILES CCCCC/C=C\C/C=C\CCCCCCCC(=O)OC(COC(=O)CCCCCCC/C=C\CCCCCCCC)COC1OC(COC2OC(CO)C(O)C(O)C2O)C(O)C(O)C1O
- UDP-alpha-D-galactose (MNXM1104754; chebi:66914), C15H22N2O17P2, charge -2, SMILES O=C1C=CN([C@@H]2O[C@H](COP(=O)([O-])OP(=O)([O-])O[C@H]3O[C@H](CO)[C@H](O)[C@H](O)[C@H]3O)[C@@H](O)[C@H]2O)C(=O)N1
- 1-18:1-2-18:2-monogalactosyldiacylglycerol (MNXM32551; metacycM:CPD-8317), C45H80O10, charge 0, SMILES CCCCC/C=C\C/C=C\CCCCCCCC(=O)OC(COC(=O)CCCCCCC/C=C\CCCCCCCC)COC1OC(CO)C(O)C(O)C1O
EC numbers: 2.4.1.241 (digalactosyldiacylglycerol synthase)

The same reaction in each source database:
- ModelSEED rxn22700 (UDP-galactose-dependent digalactosyldiacylglycerol synthase; DGD1; DGD2; DGDG synthase (ambiguous); RXN-1225.c.metaexp.CPD-8310_CPD-8317; UDP-galactose-dependent DGDG synthase; UDP-galactose:3-(beta-D-galactosyl)-1,2-diacyl-sn-glycerol 6-alpha-galactosyltransferase; UDP-galactose:MGDG galactosyltransferase; digalactosyldiacylglycerol synthase): UDP-galactose + 1-(9Z-octadecenoyl)-2-(9Z,12Z-octadecadienoyl)-3-O-beta-D-galactosyl-sn-glycerol = UDP + 1-(9Z-octadecenoyl)-2-(9Z,12Z-octadecadienoyl)-3-O-[alpha-D-galactosyl-(1->6)-O-beta-D-galactosyl]-sn-glycerol
- ModelSEED rxn37142 (UDP-galactose-dependent digalactosyldiacylglycerol synthase; DGD1; DGD2; DGDG synthase (ambiguous); RXN-1225.d.metaexp.CPD-8310_CPD-8317; UDP-galactose-dependent DGDG synthase; UDP-galactose:3-(beta-D-galactosyl)-1,2-diacyl-sn-glycerol 6-alpha-galactosyltransferase; UDP-galactose:MGDG galactosyltransferase; digalactosyldiacylglycerol synthase): UDP-galactose + 1-(9Z-octadecenoyl)-2-(9Z,12Z-octadecadienoyl)-3-O-beta-D-galactosyl-sn-glycerol = UDP + 1-(9Z-octadecenoyl)-2-(9Z,12Z-octadecadienoyl)-3-O-[alpha-D-galactosyl-(1->6)-O-beta-D-galactosyl]-sn-glycerol
